Amino acid metabolism
Organism: Homo sapiens. WikiPathways WP3925.
This pathway was inferred from Mus musculus pathway "Amino Acid metabolism", WP662 revision 71177, with a 99.0% conversion rate.
Classified as: amino acid metabolic pathway

A complete overview of the metabolism of all 20 amino acids.

Proteins on this pathway have targeted assays available via the CPTAC Assay Portal.

Steps of the pathway:
- Isoleucine <-> Ile-tRNA (catalysed by IARS (IARS1))
- Isoleucine <-> oxo-methyl-valerate (catalysed by BCAT1; dashed line)
- Ile-tRNA leads to proteins
- oxo-methyl-valerate leads to Methylbutyryl-CoA (dashed line)
- Methylbutyryl-CoA <-> Tiglyl-CoA (catalysed by ACADM; dashed line)
- Tiglyl-CoA <-> Methyl-OH-butyryl-CoA (catalysed by EHHADH; dashed line)
- Methyl-OH-butyryl-CoA leads to Methylacetoacetyl-CoA (catalysed by HADH; dashed line)
- Methylacetoacetyl-CoA leads to Propionyl-CoA (catalysed by ACAA1; dashed line)
- Methylacetoacetyl-CoA leads to Acetyl-CoA (catalysed by HMGCL; dashed line)
- Propionyl-CoA leads to methylmalonyl-CoA (dashed line)
- methylmalonyl-CoA <-> Succinyl-CoA (catalysed by MUT (MMUT); dashed line)
- Acetyl-CoA leads to [Fatty acid metabolism] (dashed line)
- Acetyl-CoA leads to Acetyl-CoA
- valine <-> Val-tRNA (catalysed by VARS (VARS1))
- valine <-> oxo-isovalerate (catalysed by BCAT1; dashed line)
- Val-tRNA leads to proteins
- oxo-isovalerate leads to isobutyryl-CoA (dashed line)
- isobutyryl-CoA <-> methacrylyl-CoA (catalysed by ACADM; dashed line)
- methacrylyl-CoA <-> OH-isobutyryl-CoA (catalysed by EHHADH; dashed line)
- OH-isobutyryl-CoA leads to OH-isobutyrate (catalysed by HIBCH; dashed line)
- OH-isobutyrate <-> methylmalonate semialdehyde (catalysed by HIBADH; dashed line)
- methylmalonate semialdehyde leads to methylmalonyl-CoA (dashed line)
- oxo-isocaproate leads to Leucine (catalysed by BCAT1)
- oxo-isocaproate leads to Isovaleryl-CoA (dashed line)
- Leucine <-> Leu-tRNA (catalysed by LARS2)
- Leu-tRNA leads to proteins
- Isovaleryl-CoA <-> Methylcrotonyl-CoA (catalysed by ACADM; dashed line)
- Methylcrotonyl-CoA <-> OH-isovaleryl-CoA (catalysed by EHHADH; dashed line)
- Methylcrotonyl-CoA <-> Methylglutaconyl-CoA (catalysed by MCCC1; dashed line)
- Methylglutaconyl-CoA <-> OH-methylglutaryl-CoA (catalysed by AUH; dashed line)
- OH-methylglutaryl-CoA leads to B-OH-butyrate
- OH-methylglutaryl-CoA leads to Acetyl-CoA (catalysed by HMGCL; dashed line)
- OH-methylglutaryl-CoA <-> Acetyl-CoA (catalysed by HMGCS2)
- Serine <-> Glycine
- Serine leads to Cysteine
- Serine leads to Pyruvate (catalysed by SDS; dashed line)
- Cysteine <-> mercaptopyruvate (dashed line)
- Cysteine <-> Pyruvate (dashed line)
- mercaptopyruvate leads to Pyruvate (catalysed by MPST; dashed line)
- Pyruvate <-> Lactate (catalysed by LDHA)
- Pyruvate <-> Oxaloacetate (catalysed by PC)
- Pyruvate leads to Acetyl-CoA (catalysed by 2xPDHA1:PDHX complex; dashed line)
- Lactate leads to [glycolysis & gluconeogenesis] (dashed line)
- [glycolysis & gluconeogenesis] leads to Glucose (catalysed by G6PC2; dashed line)
- Oxaloacetate <-> Malate (catalysed by MDH1)
- Oxaloacetate -- Citrate (catalysed by ACLY)
- Malate -- Oxaloacetate (catalysed by MDH2)
- Citrate <-> Acetyl-CoA (catalysed by CS; dashed line)
- Citrate -- Aconitate (catalysed by ACO2)
- Aconitate -- isocitrate (catalysed by ACO2)
- isocitrate -- 2-oxo-glutarate (catalysed by IDH1)
- 2-oxo-glutarate -- Succinyl-CoA (catalysed by (DLD, DLST, OGDH))
- 2-oxo-glutarate <-> Glutamate (also taking part, side not shown in the drawing: Pyruvate, Alanine; catalysed by GPT2)
- Glutamate <-> 2-oxo-glutarate (also taking part, side not shown in the drawing: Aspartate, Oxaloacetate; catalysed by GLUD1)
- Glutamate leads to glutamyl-cysteine (also taking part, side not shown in the drawing: Cysteine; catalysed by GCLM)
- Glutamate <-> Glutamine (catalysed by GLUL)
- Glutamate leads to Glu-tRNA (catalysed by EPRS (EPRS1))
- Glutamate leads to glutamyl-P (catalysed by ALDH18A1)
- Glutamate <-> Histidine (catalysed by HAL, FTCD; dashed line)
- glutamyl-cysteine leads to Red. Glutathione (also taking part, side not shown in the drawing: Glycine; catalysed by GSS)
- Red. Glutathione leads to R-S-glutathione (catalysed by Gst)
- Red. Glutathione <-> Ox. glutathione (catalysed by GSR)
- Glutamine leads to Glutamate (catalysed by GLS)
- Glu-tRNA leads to proteins
- glutamyl-P <-> glutamate semialdehyde (catalysed by ALDH18A1)
- glutamate semialdehyde <-> pyrroline carboxylate
- pyrroline carboxylate <-> Proline (catalysed by PYCR1)
- Proline leads to pyrroline carboxylate (catalysed by AC007325.2)
- Proline leads to hydroxy-proline (catalysed by P4HA2)
- Histidine leads to His-tRNA
- Histidine leads to Histamine (catalysed by HDC; dashed line)
- His-tRNA leads to proteins
- Histamine leads to methylhistamine (catalysed by HNMT; dashed line)
- Histamine leads to Imidazole acetaldehyde (catalysed by AOC3; dashed line)
- Homocysteine <-> Methionine (catalysed by BHMT)
- Homocysteine leads to Cystathionine (also taking part, side not shown in the drawing: Serine; catalysed by CBS)
- Methionine <-> Met-tRNA (catalysed by MARS2)
- Met-tRNA leads to proteins
- Cystathionine <-> Oxobutyrate (also taking part, side not shown in the drawing: Cysteine; catalysed by CTH; dashed line)
- MAOA leads to Indoleacetaldehyde (dashed line)
- Indoleacetaldehyde leads to Indoleacetate (catalysed by ALDH7A1; dashed line)
- Phenylalanine leads to Phe-tRNA (catalysed by FARSB)
- Phenylalanine <-> phenylpyruvate (catalysed by TAT)
- Phenylalanine leads to Tyrosine (catalysed by TAT)
- Phe-tRNA leads to proteins
- Tyrosine leads to Tyr-tRNA
- Tyrosine leads to dopa (catalysed by TH)
- Tyrosine leads to Thyroxine (catalysed by TPO; dashed line)
- Tyrosine leads to OH-phenylpyruvate (catalysed by TAT)
- Tyr-tRNA leads to proteins
- dopa leads to Dopamine (catalysed by DDC)
- dopa leads to Melanin
- Dopamine leads to Norepinephrine (catalysed by DBH)
- Norepinephrine leads to Epinephrine (catalysed by PNMT)
- Norepinephrine leads to vanillyl mandelate
- Epinephrine leads to vanillyl mandelate (catalysed by MAOA)
- OH-phenylpyruvate leads to homogentisate (dashed line)
- homogentisate leads to Pyruvate (dashed line)
- homogentisate leads to Fumarate (catalysed by FAH; dashed line)
- Fumarate -- Succinate (catalysed by (SDHA, AP002884.2))
- Fumarate -- Malate (catalysed by FH)
- Succinate -- Succinyl-CoA (catalysed by SUCLG1)
- Tryptophan leads to Trp-tRNA (catalysed by WARS (WARS1))
- Tryptophan leads to N-Formylkynurenine (catalysed by TDO2; dashed line)
- Tryptophan <-> indole-pyruvate
- Tryptophan leads to Tryptamine (catalysed by DDC; dashed line)
- Tryptophan leads to 5-OH-Trp (catalysed by TPH1; dashed line)
- Trp-tRNA leads to proteins
- N-Formylkynurenine leads to NADP (dashed line)
- indole-pyruvate leads to Indoleacetaldehyde (dashed line)
- 5-OH-Trp leads to Serotonin (catalysed by DDC; dashed line)
- Serotonin leads to OH-indole acetaldehyde (catalysed by MAOA; dashed line)
- OH-indole acetaldehyde leads to OH-indoleacetate (catalysed by ALDH7A1; dashed line)
- Threonine leads to Oxobutyrate (catalysed by SDS)
- Alanine <-> Pyruvate (catalysed by GPT2)
- Alanine leads to Ala-tRNA
- Alanine leads to [glycolysis & gluconeogenesis] (dashed line)
- Ala-tRNA leads to proteins
- P-enolpyruvate <-> Pyruvate (catalysed by PKM; dashed line)
- P-enolpyruvate leads to [glycolysis & gluconeogenesis]
- P-enolpyruvate <-> Oxaloacetate (catalysed by PCK1)
- PPM1L stimulates 2xPDHA1:PDHX complex
- PDK4 inhibits 2xPDHA1:PDHX complex
- Ethanol leads to Acetyl-CoA (catalysed by (ALDH1A1, ACSS1), (ADH5, ADH4, ADH1C, ADH7); dashed line)
- [Fatty acid metabolism] <-> Acetyl-CoA (dashed line)
- Arginino-succinate + Aspartate -- Citrulline (catalysed by ASS1)
- Arginino-succinate -- Arginine + Fumarate (catalysed by AC068533.7)
- Citrulline -- Ornithine (also taking part, side not shown in the drawing: carbamoyl-P; catalysed by OTC)
- Ornithine leads to glutamate semialdehyde (catalysed by OAT)
- Ornithine leads to Putrescine (catalysed by ODC1)
- Putrescine leads to Spermidine (catalysed by SRM)
- Spermidine leads to Spermine (catalysed by SMS)
- Arginine -- Arg-tRNA (catalysed by RARS (RARS1))
- Arginine -- Ornithine + Guanidinoacetate + Urea (catalysed by (ARG1, ARG2))
- Arg-tRNA leads to proteins
- Aspartate <-> Oxaloacetate (catalysed by (GOT2, GOT1))
- Aspartate <-> Asparagine (catalysed by ASNS)
- Aspartate leads to Carbamoyl-aspartate (also taking part, side not shown in the drawing: carbamoyl-P; catalysed by CAD)
- Carbamoyl-aspartate <-> Dihydro-orotate (catalysed by CAD)
- Glutamine leads to carbamoyl-P (also taking part, side not shown in the drawing: HCO3; catalysed by CPS1; dashed line)
- Guanidinoacetate leads to Guanidinoacetate P
- Guanidinoacetate leads to Creatine P

Gene products (94): GSR, HDC, CBS, SMS, MDH1, PKM, ASS1, AOC3, EPRS1, DLD, PCK1, GLUD1, HMGCS2, HNMT, DDC, ACADM, GOT2, AUH, PDK4, AC007325.2, DLST, FAH, EHHADH, HAL, IARS1, ALDH1A1, HIBCH, TAT, CAD, MARS2, BHMT, BCAT1, ACAA1, HIBADH, GPT2, P4HA2, PDHA1, TPO, GCLM, ADH5, OAT, PPM1L, ADH4, MAOA, TH, SDS, LARS2, G6PC2, WARS1, LDHA, ADH1C, GLS, SDHA, FARSB, ASNS, ALDH7A1, MPST, SUCLG1, HMGCL, ADH7, PC, PYCR1, OGDH, AC068533.7, GSS, FH, CTH, TPH1, MMUT, ARG1, MDH2, IDH1, PNMT, DBH, ACO2, GLUL, RARS1, MCCC1, ODC1, FTCD, ALDH18A1, GOT1, CS, ACLY, VARS1, PDHX, TDO2, OTC, AP002884.2, ACSS1, CPS1, SRM, HADH, ARG2

Small molecules: phenylpyruvate, vanillyl mandelate, OH-indole acetaldehyde (ChEBI 50157), indole-pyruvate, dopa, OH-phenylpyruvate, Ethanol (HMDB0000108), Methionine (HMDB0000696), Indoleacetate (HMDB0000197), Aconitate (HMDB0000072), Oxaloacetate (HMDB0000223), Aspartate (HMDB0000191), Leucine (HMDB0000687), Urea (HMDB0000294), Fumarate (HMDB0000134), isocitrate (HMDB0000193), Citrate (HMDB0000094), methylhistamine (HMDB0000898), Dopamine (HMDB0000073), Cystathionine (HMDB0000099), Carbamoyl-aspartate (HMDB0000828), Histidine (HMDB0000177), Pyruvate (HMDB0000243), 5-OH-Trp (HMDB0000472), B-OH-butyrate (HMDB0000011), Glutamine (HMDB0000641), Glucose (HMDB0000122), Creatine P (HMDB0001511), Threonine (HMDB0000167), Glycine (HMDB0000123), Isoleucine (HMDB0000172), Arginine (HMDB0000517), Histamine (HMDB0000870), Melanin (HMDB0004068), Tyrosine (HMDB0000158), Ornithine (HMDB0000214), hydroxy-proline (HMDB0000725), mercaptopyruvate (HMDB0001368), Alanine (HMDB0000161), Asparagine (HMDB0000168), Homocysteine (HMDB0000742), Tryptamine (HMDB0000303), carbamoyl-P (HMDB0001096), Succinyl-CoA (HMDB0001022), Citrulline (HMDB0000904), Cysteine (HMDB0000574), Thyroxine (HMDB0000248), Spermidine (HMDB0001257), oxo-isocaproate (CHEBI:17865), Serine (HMDB0000187), Spermine (HMDB0001256), Tryptophan (HMDB0000929), Oxobutyrate (HMDB0000005), P-enolpyruvate (HMDB0000263), Guanidinoacetate P (HMDB0003705), Lactate (HMDB0000190), OH-indoleacetate (HMDB0000763), methylmalonyl-CoA (CHEBI:15465), Guanidinoacetate (HMDB0000128), Succinate (HMDB0000254), valine (HMDB0000883), Phenylalanine (HMDB0000159), oxo-methyl-valerate (CHEBI:35146), oxo-isovalerate (CHEBI:11851), Putrescine (HMDB0001414), methylmalonate semialdehyde (CHEBI:16256), Serotonin (HMDB0000259), Dihydro-orotate (HMDB0003349), Glutamate (HMDB0000148), Malate (HMDB0000156), Proline (HMDB0000162), Indoleacetaldehyde (HMDB0001190), HCO3 (HMDB0003538), NADP (HMDB0000217), Met-tRNA (CHEBI:16635), Arginino-succinate (HMDB0000052), N-Formylkynurenine (HMDB0001200), Arg-tRNA (CHEBI:18366), Ala-tRNA (CHEBI:17732), Trp-tRNA (CHEBI:29159), isobutyryl-CoA (CHEBI:15479), Val-tRNA (CHEBI:29164), Leu-tRNA (CHEBI:16624), Ile-tRNA (CHEBI:29160), Isovaleryl-CoA (HMDB0001113), Methylbutyryl-CoA (HMDB0001041), Acetyl-CoA (HMDB0001206), OH-methylglutaryl-CoA (HMDB0001375), methacrylyl-CoA (CHEBI:27754), OH-isobutyrate (CHEBI:19641), Tiglyl-CoA (HMDB0002054), OH-isovaleryl-CoA (ChEBI 28291), Methylacetoacetyl-CoA (ChEBI 15476), OH-isobutyryl-CoA (HMDB0001052), Methylcrotonyl-CoA (HMDB0001493), Methyl-OH-butyryl-CoA (HMDB0001356), Propionyl-CoA (HMDB0001275), Methylglutaconyl-CoA (HMDB0001057), His-tRNA (CHEBI:29155), pyrroline carboxylate (HMDB0006875), Glu-tRNA (CHEBI:29157), glutamate semialdehyde (CHEBI:15757), glutamyl-P (CHEBI:21314), Imidazole acetaldehyde (HMDB0003905), 2-oxo-glutarate (CHEBI:16810), glutamyl-cysteine (CHEBI:17515), Red. Glutathione (HMDB0000125), R-S-glutathione (CHEBI:17021),
Ox. glutathione (HMDB0003337), Phe-tRNA (CHEBI:29153), homogentisate (CHEBI:16169), Epinephrine (HMDB0000068), Norepinephrine (HMDB0000216), Tyr-tRNA (CHEBI:29161)

Linked pathways: pyruvate metabolism; urea cycle; glutamate metabolism; TCA cycle; Fatty acid metabolism; glycolysis & gluconeogenesis
Diagram labels: Amino-acid metabolism; ketone bodies; branched chain amino-acids